Pathway figure: Crosstalk between cancer and cancer stem cell-related pathways
Paper: Tracing and targeting cancer stem cells: New venture for personalized molecular cancer therapy. Ramin Radpour. World J Stem Cells. 2017 Oct 26;9(10):169-178. PMC5661129, F2
Candidate Homo sapiens genes, from OCR of the figure and alias matching: EGF, JAG1, EGFR, PROC, FOXD3, COBL

Caption: Crosstalk between cancer and cancer stem cell-related pathways. Predicted crosstalk among Wnt signaling, Notch pathway, Hedgehog signaling and other cancer-related pathways like EGF/VEGF signaling in CSCs and cancer. Gene networks and canonical pathways were assessed using the Ariadne Genomics Pathway Studio® program and database (Elsevier). EGF: Epidermal growth factor; VEGF: Vascular endothelial growth factor; WNT: Wnt signaling pathways; PI3K: Phosphoinositide 3-kinase; PIP3: Phosphatidylinositol 3,4,5 trisphosphate; CSC: Cancer stem cell; SHH: Sonic Hedgehog.
